Uncharacterized aldolase LsrF (lsrF, b1517, UniProt P76143)

Organism: Escherichia coli K-12 MG1655
EC: 2.3.1.245
General function: lyase activity
Specific function: Could be involved in the degradation of phospho-AI-2, thereby terminating induction of the lsr operon and closing the AI-2 signaling cycle.

Reactions:
3-hydroxy-2,4-pentanedione 5-phosphate + Coenzyme A => Acetyl-CoA + Dihydroxyacetone phosphate

Metabolites:
3-hydroxy-2,4-pentanedione 5-phosphate; Acetyl-CoA; Coenzyme A; Dihydroxyacetone phosphate

Gene Ontology:
Function: cytoplasm; lyase activity